WNT signaling pathway
Induction of cyclin D1 by arsenite and UVB-irradiation in human keratinocytes. Suqing Liu, et al. J Health Care Poor Underserved. ;22(4 0):110-121. PMC4102378, F2

The WNT signaling pathway. The Wnt signaling pathway is a central regulatory mechanism of gene expression that is present in vertebrates and invertebrates and is highly conserved in both. It has an essential role in embryonic development but also functions in differentiated cells in a variety of processes including cell cycle regulation. Activation of the ‘canonical’ pathway is primarily mediated via the binding of soluble Wnt ligand(s) to Frizzled (Frz), a serpentine receptor, and the low density lipoprotein receptor-related (LRP) co-receptors, LRP5 and 6(see ). This transduces an activating signal to Disheveled (Dsh). Upon activation, Dsh is released from its complex with the cytosolic end of the Frz receptor and acts as an inhibitor of proteolytic degradation of β catenin. Targeting of β catenin for proteolysis is accomplished by axin-mediated phosphorylation (in association with a large complex that includes glycogen synthase kinase 3β (GSK-3β), adenomatous polyposis coli (APC), type 2 protein serine/threonine phosphatase (PP2A)) of serine and threonine residues on a region of β catenin that is encoded by exon 3 of the β catenin gene. As proteolysis of β catenin is blocked by Dsh, steady state cytoplasmic levels rise which is followed by translocation of β catenin into the nucleus where it accumulates. Overexpression of D-type cyclins abrogates G1/S checkpoint controls that can lead to the accumulation of oncogenic mutations. Cytoplasmic levels of β catenin are also regulated by cell-cell and/or cell-substrate interactions via E-cadherin and integrin cell surface receptors respectively. In the case of E-cadherin, β catenin bound to the actin cytoskeleton with α catenin is released into the cytoplasm by receptor activation. In the cytoplasm, β catenin may either be translocated into the nucleus or targeted for degradation by phosphorylation. Integrins act to modulate cytoplasmic levels of β catenin by inactivating GSK-3 by phosphorylation thereby inhibiting the proteolytic degradation of β catenin mediated by the GSK-3/APC/PP2A/axin complex.

Possible Homo sapiens genes, matched automatically to the figure's text: CDH1, ILK, SRC, CTNNB1, GSK3B, CCND1, MYC
Possible Mus musculus genes, matched automatically to the figure's text: Cdh1, Ilk, Src, Ctnnb1, Ccnd1, Myc
